Pathway figure: NO/sGC/cGMP/PKG Signaling Pathway in Regulation of Platelet Function
Paper: The Role of NO/sGC/cGMP/PKG Signaling Pathway in Regulation of Platelet Function. Stepan Gambaryan. Cells. 2022 Nov;11(22):3704. PMC9688146, F2

Caption: NO/sGC/cGMP/PKG pathways in platelets. (Part in red). Activation of sGC by endogenous NO increases cGMP synthesis. cGMP is involved in regulation of cAMP concentration by PDE2 and PDE3 activation. PDE5 is the main PDE responsible for cGMP degradation. Activated PKG leads to changes in phosphorylation status of numerous proteins and some of them (VASP, IRAG, Rap1B, Rap1Gap2, GRP2, IP3 receptor and others, for details see ) are involved in platelet inhibitory pathways. An alternative hypothesis is presented in blue. However, the expression of any NOS isoform and whether platelets themselves could produce biologically active NO are still under question. In addition, until now, possible involvement of any PKG substrate in platelet stimulatory pathways was not shown (see ).
